SLC7A14 (Homo sapiens): relations recorded in Comparative Toxicogenomics Database
Gene-to-gene relations here were derived automatically, often by joining two papers through a shared chemical. They need not mean that one gene acts on the other.

SLC7A14 is affected by 5-aza-2'-deoxycytidine [PMID 23300844]; Arsenic [PMID 25304211]; Arsenic Trioxide [PMID 20458559]; CGP 52608 [PMID 28238834]; aflatoxin B1 [PMID 27153756]; all-trans-retinoic acid [PMID 23724009]; atrazine [PMID 22378314]; benzo[a]pyrene [PMID 27901495]; bis(2-ethylhexyl) phthalate [PMID 31163220]; bisphenol A [PMID 29275510, 34947998]; cadmium dichloride [PMID 26472689, 33453195]; cisplatin [PMID 23300844]; lead(0) [PMID 28903495]; polychlorobiphenyl [PMID 21334430].
SLC7A14 is in a complex with RORA.